NUP58
Organism: Homo sapiens
Identifier: Q9BVL2
Protein name: Nucleoporin p58/p45

Regulation collected from pathway and interaction resources:
1. HIF1A (Hypoxia-inducible factor 1-alpha) regulates transcription of NUP58 [HTRIdb; PMID 19828020]
2. hsa-miR-373-3p targets the mRNA of NUP58 [miRecords; PMID 15685193]
3. Binding partners, no direction known: ABI3 [HuRI, IntAct; PMID 21516116, 25416956, 32296183]; APC [SPIKE; PMID 20936779]; COG3 [HuRI, IntAct; PMID 32296183, 32814053]; HTT [IntAct, Lit-BM-17; PMID 17500595, 23275563, 32814053]; KRT33B [HuRI, IntAct; PMID 32296183, 32814053]; MIS18A [HuRI, IntAct; PMID 32296183, 32814053]; NUP54 [HINT, HuRI, IntAct; PMID 26316600, 26496610, 27081072, 33961781, 34646014, 35679397, 25416956, 30021884, 31515488, 32296183, 32814053]; NUP62 [HINT, HPRD, IntAct, SPIKE; PMID 26496610, 27081072, 33961781, 34646014, 35679397, 11266456, 21516116, 25416956, 31515488, 16189514]; PKNOX1 [HINT, HuRI, IntAct; PMID 35914814, 32296183, 32814053]; TRAF1 [HuRI, IntAct; PMID 25416956, 27107012, 31515488, 32296183]

Intercellular roles and location: intracellular